5-carboxy-2-hydroxymuconate semialdehyde dehydrogenase (hpcC, PA4123); also called hpaE

Organism: Pseudomonas aeruginosa PAO1
Location: Cytoplasmic
General function: carbon utilization, 4-hydroxyphenylacetate metabolic process, cellular catabolic process, metabolic process, oxidation-reduction process, 4-hydroxyphenylacetate catabolic process
Specific function: oxidoreductase activity, 5-carboxymethyl-2-hydroxymuconic-semialdehyde dehydrogenase activity, oxidoreductase activity, acting on the aldehyde or oxo group of donors, NAD or NADP as acceptor

Gene Ontology:
Function: oxidoreductase activity; 5-carboxymethyl-2-hydroxymuconic-semialdehyde dehydrogenase activity; oxidoreductase activity, acting on the aldehyde or oxo group of donors, NAD or NADP as acceptor
Process: carbon utilization; 4-hydroxyphenylacetate metabolic process; cellular catabolic process; metabolic process; oxidation-reduction process; 4-hydroxyphenylacetate catabolic process